Relations of Homo sapiens CDK16 in HumanCyc, through Pathway Commons
These relations were computed from reaction records, so a cited paper may support only one of the underlying steps.

CDK16 catalyses a step that follows the step catalysed by OGA [PMID 11788610].